p-Methoxy-N-methylphenethylamine
organism not stated, Comparative Toxicogenomics Database, MeSH D003189

Effects on cell and tissue processes:
- p-Methoxy-N-methylphenethylamine results in increased leukocyte degranulation, in Mast Cells (PMID 6084409)
